Organism: Pseudomonas aeruginosa PAO1
General function: Involved in biosynthetic process
Specific function: Catalyzes the biosynthesis of 4-amino-4-deoxychorismate (ADC) from chorismate and glutamine

Reactions:
Chorismate + L-Glutamine => L-Glutamic acid + 4-amino-4-deoxychorismate + L-Glutamate + 4-Amino-4-deoxychorismate

Metabolites:
4-Amino-4-deoxychorismate; Ammonium; Chorismate; L-Glutamate; L-Glutamine; Water

Gene Ontology:
Function: carbon-carbon lyase activity; catalytic activity; lyase activity; oxo-acid-lyase activity
Process: biosynthetic process; cellular aromatic compound metabolic process; cellular metabolic process; folic acid and derivative biosynthetic process; folic acid and derivative metabolic process; metabolic process

Protein: Para-aminobenzoate synthase component 1 (pabB, PA1758); also called ADC synthase, Para-aminobenzoate synthase component I